Left side:
- 1,2-di-(9Z-octadecenoyl)-sn-glycero-3-phosphoethanolamine [1,2-dioleoyl-sn-glycero-3-phosphoethanolamine zwitterion]: CHEBI:74986; formula C41H78NO8P, charge 0; SMILES CCCCCCCC/C=C\CCCCCCCC(=O)OC[C@H](COP(=O)([O-])OCC[NH3+])OC(=O)CCCCCCC/C=C\CCCCCCCC
- 1,2-dihexadecanoyl-sn-glycero-3-phosphocholine: CHEBI:72999; formula C40H80NO8P, charge 0; SMILES CCCCCCCCCCCCCCCC(=O)OC[C@H](COP(=O)([O-])OCC[N+](C)(C)C)OC(=O)CCCCCCCCCCCCCCC
Right side:
- N-hexadecanoyl-1,2-di-(9Z-octadecenoyl)-sn-glycero-3-phosphoethanolamine [N-palmitoyl-1,2-dioleoyl-sn-glycero-3-phosphoethanolamine(1−)]: CHEBI:78097; formula C57H107NO9P, charge -1; SMILES CCCCCCCC/C=C\CCCCCCCC(=O)OC[C@H](COP(=O)([O-])OCCNC(=O)CCCCCCCCCCCCCCC)OC(=O)CCCCCCC/C=C\CCCCCCCC
- 1-hexadecanoyl-sn-glycero-3-phosphocholine: CHEBI:72998; formula C24H50NO7P, charge 0; SMILES CCCCCCCCCCCCCCCC(=O)OC[C@@H](O)COP(=O)([O-])OCC[N+](C)(C)C
- H(+) [hydron]: CHEBI:15378; formula H, charge 1; SMILES [H+]
Reaction SMILES (left to right): CCCCCCCC/C=C\CCCCCCCC(=O)OC[C@H](COP(=O)([O-])OCC[NH3+])OC(=O)CCCCCCC/C=C\CCCCCCCC.CCCCCCCCCCCCCCCC(=O)OC[C@H](COP(=O)([O-])OCC[N+](C)(C)C)OC(=O)CCCCCCCCCCCCCCC>>CCCCCCCC/C=C\CCCCCCCC(=O)OC[C@H](COP(=O)([O-])OCCNC(=O)CCCCCCCCCCCCCCC)OC(=O)CCCCCCC/C=C\CCCCCCCC.CCCCCCCCCCCCCCCC(=O)OC[C@@H](O)COP(=O)([O-])OCC[N+](C)(C)C.[H+]
Status: approved, chemically balanced.

Enzymes curated in Swiss-Prot (4 proteins, 3 organisms):
- Homo sapiens (Human): PLAAT5, Phospholipase A and acyltransferase 5 (Q96KN8; physiological direction left-to-right; experimental; PMID:19000777, PMID:22825852); PLAAT2, Phospholipase A and acyltransferase 2 (Q9NWW9; physiological direction left-to-right; experimental; PMID:19615464, PMID:22825852)
- Mus musculus (Mouse): Plaat5, Phospholipase A and acyltransferase 5 (Q9CPX5; physiological direction left-to-right; experimental; PMID:19000777)
- Rattus norvegicus (Rat): Plaat5, Phospholipase A and acyltransferase 5 (Q4KLN5; physiological direction left-to-right; experimental; PMID:17158102)

Literature: PMID:22825852, PMID:17158102, PMID:19615464, PMID:19000777

These participants make up RHEA:45176: 1,2-di-(9Z-octadecenoyl)-sn-glycero-3-phosphoethanolamine + 1,2-dihexadecanoyl-sn-glycero-3-phosphocholine = N-hexadecanoyl-1,2-di-(9Z-octadecenoyl)-sn-glycero-3-phosphoethanolamine + 1-hexadecanoyl-sn-glycero-3-phosphocholine + H(+)
Specific form of: 1,2-di-(9Z-octadecenoyl)-sn-glycero-3-phosphoethanolamine + 1,2-dihexadecanoyl-sn-glycero-3-phosphocholine = hexadecanoyl-sn-glycero-3-phosphocholine + N-hexadecanoyl-1,2-di-(9Z-octadecenoyl)-sn-glycero-3-phosphoethanolamine + H(+) (RHEA:41360); a 1,2-diacyl-sn-glycero-3-phosphoethanolamine + a 1,2-diacyl-sn-glycero-3-phosphocholine = an N-acyl-1,2-diacyl-sn-glycero-3-phosphoethanolamine + a 1-acyl-sn-glycero-3-phosphocholine + H(+) (RHEA:45192)
